Pathway: tetrahydrofolate interconversion
Organism: Brucella abortus (strain S19)

Class: One-carbon metabolism

Member: Bifunctional protein FolD, gene folD (BAbS19_II04320), UniProt B2SAP4, EC 1.5.1.5, 3.5.4.9
  (6R)-5,10-methylene-5,6,7,8-tetrahydrofolate + NADP(+) = (6R)-5,10-methenyltetrahydrofolate + NADPH [RHEA:22812]
  (6R)-5,10-methenyltetrahydrofolate + H2O = (6R)-10-formyltetrahydrofolate + H(+) [RHEA:23700]
  Function: Catalyzes the oxidation of 5,10-methylenetetrahydrofolate to 5,10-methenyltetrahydrofolate and then the hydrolysis of 5,10-methenyltetrahydrofolate to 10-formyltetrahydrofolate.
  Evidence for the pathway: by sequence model
Member: Serine hydroxymethyltransferase, gene glyA (BAbS19_I07360), UniProt B2S513, EC 2.1.2.1
  (6R)-5,10-methylene-5,6,7,8-tetrahydrofolate + glycine + H2O = (6S)-5,6,7,8-tetrahydrofolate + L-serine [RHEA:15481]
  Cofactors: pyridoxal 5'-phosphate
  Location: Cytoplasm
  Function: Catalyzes the reversible interconversion of serine and glycine with tetrahydrofolate (THF) serving as the one-carbon carrier. This reaction serves as the major source of one-carbon groups required for the biosynthesis of purines, thymidylate, methionine, and other important biomolecules. Also exhibits THF-independent aldolase activity toward beta-hydroxyamino acids, producing glycine and aldehydes, via a retro-aldol mechanism.
  Evidence for the pathway: by sequence model
